NEUROD1: pathway-derived functional interactions
Reactome functional interaction network. Organism: Homo sapiens.

NEUROD1 is functionally linked, without direction, to [same reaction] PDX1.